Antidepressant and anxiolytic mechanism of acupuncture in a PTSD rat model
Acupuncture modulates stress response by the mTOR signaling pathway in a rat post-traumatic stress disorder model. Ju-Young Oh, et al. Sci Rep. 2018;8:11864. PMC6082850, F8

Schematic diagram of the antidepressant and anxiolytic mechanism of acupuncture in a PTSD rat model. Acupuncture stimulation at HT8 release MEK-ERK and PI3K-Akt. Both pathways activate mTOR through phosphorylation. mTOR then phosphorylates and activates p70S6K. In parallel, mTOR hyperphosphorylates 4E-BP-1, reducing its interaction with eIF4E. Together, released of eIF4E from 4E-BP-1 disinhibit protein translation, producing more synaptic proteins such as PSD95, Syn1 and GluR1, as well as BDNF. This facilitates increased synaptogenesis in the hippocampus, and leads to antidepressant and anxiolytic behavior in rodents. However, pretreatment with the mTOR inhibitor rapamycin prevented the antidepressant and anxiolytic effects of acupuncture at HT8. Lines with arrow indicate stimulus connections. Lines with a flattened ends indicates inhibitory connection. The dashed lines indicate the pathways where activity decreased as a result of acupuncture stimulation.

Automatic matches of the figure's words to Homo sapiens gene names (unchecked): SYN1, MTOR, EIF4E
